UST: innate immunity interactions
Curated in InnateDB. Organism: Homo sapiens.

UST interacts with ELAVL1 (physical association; UST rna). anti bait coimmunoprecipitation, epithelial cell, cervical cancer cell line, PMID 19322201